A KEGG ortholog group

Pathways:
- Viral replication (map03240)

Functional classification:
- KEGG Orthology (KO) > Brite Hierarchies > Viral protein families > Viral proteins
- Enzymes > 3. Hydrolases > 3.6  Acting on acid anhydrides > 3.6.1  In phosphorus-containing anhydrides > 3.6.1.15  nucleoside-triphosphate phosphatase
- Viral proteins > +ssRNA viruses > Norovirus

This ortholog is Norovirus NTPase.
KEGG ortholog K25324
Symbol: NS3
EC: 3.6.1.15

Cross-references:
- GO: 0017111

References:
- Pfister T and Wimmer E. Polypeptide p41 of a Norwalk-like virus is a nucleic acid-independent nucleoside triphosphatase. J Virol 75:1611-9 (2001) doi:10.1128/JVI.75.4.1611-1619.2001
